Ndufa5 (MGI:MGI:1915452)
Organism: Mus musculus
Type: Gene Ontology causal activity model

Annotated activities:
- Ndufa5 acts causally upstream of or within respiratory electron transport chain [mutant phenotype: PMID 24154540]
Other statements:
- Ndufa5 (located in mitochondrion (part of brain)) [high throughput direct assay: PMID 14651853]
- Ndufa5 (located in mitochondrion (part of heart)) [high throughput direct assay: PMID 14651853]
- Ndufa5 (located in mitochondrion (part of liver)) [high throughput direct assay: PMID 14651853]
- Ndufa5 (located in mitochondrion (part of metanephros)) [high throughput direct assay: PMID 14651853]
- Ndufa5 (located in mitochondrion) [high throughput direct assay: PMID 18614015]
- Ndufa5 (part of respiratory chain complex I) [mutant phenotype: PMID 24154540]